enabled by sp1 Drer
Organism: Danio rerio
Type: Gene Ontology causal activity model
Gene products: sp1

Activities:
1. double-stranded DNA binding, enabled by sp1 [PMID 21040790]
2. DNA-binding transcription factor activity, enabled by sp1 [PMID 21040790]